A lipid-related gene of Arabidopsis thaliana (LIPID MAPS Proteome Database).

GO function: transferase activity, transferring acyl groups (IEA)
GO process: phospholipid metabolic process (IEA)
Domains: Phospholipid/glycerol acyltransferase; Tafazzin

Together, these records describe AT3G05510, phospholipid/glycerol acyltransferase family protein (Arabidopsis thaliana).